beta-Naphthoflavone (part 2 of 2)
Homo sapiens, Comparative Toxicogenomics Database, MeSH D019324

- CYP1A2 gene mutant form inhibits the reaction [Oxygen promotes the reaction [beta-Naphthoflavone results in increased expression of CYP1A1 protein]] (PMID 29180065)
- Dexlansoprazole inhibits the reaction [beta-Naphthoflavone results in increased expression of CYP1A1 mRNA] (PMID 39832710)
- Dexlansoprazole inhibits the reaction [beta-Naphthoflavone results in increased expression of CYP1A1 protein] (PMID 39832710)
- Resveratrol inhibits the reaction [beta-Naphthoflavone results in increased expression of CYP1A1 mRNA] (PMID 29274324)
- Sorafenib inhibits the reaction [beta-Naphthoflavone results in increased expression of CYP1A1 mRNA] (PMID 35124147)
- Sorafenib inhibits the reaction [beta-Naphthoflavone results in increased expression of CYP1A1 protein] (PMID 35124147)
- beta-Naphthoflavone inhibits the reaction [Tetrachlorodibenzodioxin results in increased activity of CYP1A2 protein] (PMID 18493746)
- beta-Naphthoflavone promotes the reaction [CYP1A2 protein affects the metabolism of Thiabendazole] (PMID 10936227)
- CYP1A2 gene mutant form inhibits the reaction [Oxygen promotes the reaction [beta-Naphthoflavone results in increased expression of NQO1 protein]] (PMID 29180065)
- CYP1A2 gene mutant form promotes the reaction [beta-Naphthoflavone results in increased expression of NQO1 mRNA] (PMID 29180065)
- CYP1A2 gene mutant form results in increased susceptibility to beta-Naphthoflavone (PMID 29180065)
- beta-Naphthoflavone binds to and results in decreased activity of CYP1B1 protein (PMID 19563207, 21053930)
- beta-Naphthoflavone inhibits the reaction [CYP2C9 protein results in increased hydroxylation of Flurbiprofen] (PMID 21053930)
- [CYP2E1 protein co-treated with beta-Naphthoflavone] results in increased expression of KLF6 protein (PMID 22486562)
- [beta-Naphthoflavone results in increased activity of CYP3A4 protein] which results in increased metabolism of Midazolam (PMID 31756459)
- [[beta-Naphthoflavone results in increased activity of CYP3A4 protein] which results in increased metabolism of Midazolam] which results in increased chemical synthesis of 1-hydroxymethylmidazolam (PMID 31756459)
- [Aflatoxin B1 co-treated with beta-Naphthoflavone] results in decreased expression of DAG1 protein (PMID 39638853)
- [Aflatoxin B1 co-treated with beta-Naphthoflavone] results in decreased expression of DCAF13 protein (PMID 39638853)
- [Aflatoxin B1 co-treated with beta-Naphthoflavone] results in increased expression of DDB2 protein (PMID 39638853)
- [Aflatoxin B1 co-treated with beta-Naphthoflavone] results in decreased expression of DDX24 protein (PMID 39638853)
- [Aflatoxin B1 co-treated with beta-Naphthoflavone] results in decreased expression of DDX27 protein (PMID 39638853)
- [Aflatoxin B1 co-treated with beta-Naphthoflavone] results in decreased expression of DDX49 protein (PMID 39638853)
- [Aflatoxin B1 co-treated with beta-Naphthoflavone] results in decreased expression of DDX54 protein (PMID 39638853)
- [Aflatoxin B1 co-treated with beta-Naphthoflavone] results in decreased expression of DDX56 protein (PMID 39638853)
- [Aflatoxin B1 co-treated with beta-Naphthoflavone] results in increased expression of DNAJA1 protein (PMID 39638853)
- [Aflatoxin B1 co-treated with beta-Naphthoflavone] results in increased expression of DNAJA2 protein (PMID 39638853)
- [Aflatoxin B1 co-treated with beta-Naphthoflavone] results in decreased expression of DNTTIP2 protein (PMID 39638853)
- [Aflatoxin B1 co-treated with beta-Naphthoflavone] results in decreased expression of EBNA1BP2 protein (PMID 39638853)
- [Aflatoxin B1 co-treated with beta-Naphthoflavone] results in decreased expression of EDF1 protein (PMID 39638853)
- [Aflatoxin B1 co-treated with beta-Naphthoflavone] results in decreased expression of EMG1 protein (PMID 39638853)
- [Aflatoxin B1 co-treated with beta-Naphthoflavone] results in increased expression of EPHA2 protein (PMID 39638853)
- beta-Naphthoflavone results in increased activity of [FASLG protein binds to FASLG protein] (PMID 22951985)
- [Aflatoxin B1 co-treated with beta-Naphthoflavone] results in decreased expression of FASN protein (PMID 39638853)
- [Aflatoxin B1 co-treated with beta-Naphthoflavone] results in decreased expression of FN1 protein (PMID 39638853)
- [Aflatoxin B1 co-treated with beta-Naphthoflavone] results in decreased expression of FNDC3B protein (PMID 39638853)
- beta-Naphthoflavone promotes the reaction [FOS protein binds to NQO1 promoter] (PMID 8375015)
- [Aflatoxin B1 co-treated with beta-Naphthoflavone] results in decreased expression of FTSJ3 protein (PMID 39638853)
- [Aflatoxin B1 co-treated with beta-Naphthoflavone] results in increased expression of GDF15 protein (PMID 39638853)
- [Aflatoxin B1 co-treated with beta-Naphthoflavone] results in decreased expression of GNL2 protein (PMID 39638853)
- [Aflatoxin B1 co-treated with beta-Naphthoflavone] results in decreased expression of GNL3 protein (PMID 39638853)
- [Aflatoxin B1 co-treated with beta-Naphthoflavone] results in decreased expression of GPC3 protein (PMID 39638853)
- beta-Naphthoflavone results in increased expression of and results in increased activity of GSTA1 protein (PMID 33035518)
- [Aflatoxin B1 co-treated with beta-Naphthoflavone] results in decreased expression of GTPBP4 protein (PMID 39638853)
- [Aflatoxin B1 co-treated with beta-Naphthoflavone] results in decreased expression of H1-2 protein (PMID 39638853)
- [Aflatoxin B1 co-treated with beta-Naphthoflavone] results in decreased expression of H1-4 protein (PMID 39638853)
- [Aflatoxin B1 co-treated with beta-Naphthoflavone] results in increased expression of HSPA4L protein (PMID 39638853)
- [Aflatoxin B1 co-treated with beta-Naphthoflavone] results in increased expression of ICAM1 protein (PMID 39638853)
- [Aflatoxin B1 co-treated with beta-Naphthoflavone] results in increased expression of IMPDH2 protein (PMID 39638853)
- beta-Naphthoflavone promotes the reaction [JUN protein binds to NQO1 promoter] (PMID 8375015)
- [Aflatoxin B1 co-treated with beta-Naphthoflavone] results in decreased expression of LDLR protein (PMID 39638853)
- [Aflatoxin B1 co-treated with beta-Naphthoflavone] results in increased expression of LSR protein (PMID 39638853)
- [Aflatoxin B1 co-treated with beta-Naphthoflavone] results in decreased expression of MRPS18C protein (PMID 39638853)
- [Aflatoxin B1 co-treated with beta-Naphthoflavone] results in decreased expression of MYBBP1A protein (PMID 39638853)
- [Aflatoxin B1 co-treated with beta-Naphthoflavone] results in decreased expression of NIFK protein (PMID 39638853)
- [Aflatoxin B1 co-treated with beta-Naphthoflavone] results in decreased expression of NOL7 protein (PMID 39638853)
- [Aflatoxin B1 co-treated with beta-Naphthoflavone] results in decreased expression of NOP14 protein (PMID 39638853)
- [Aflatoxin B1 co-treated with beta-Naphthoflavone] results in decreased expression of NOP16 protein (PMID 39638853)
- [Aflatoxin B1 co-treated with beta-Naphthoflavone] results in decreased expression of NRCAM protein (PMID 39638853)
- [Aflatoxin B1 co-treated with beta-Naphthoflavone] results in decreased expression of NSA2 protein (PMID 39638853)
- [Aflatoxin B1 co-treated with beta-Naphthoflavone] results in decreased expression of PDAP1 protein (PMID 39638853)
- [Aflatoxin B1 co-treated with beta-Naphthoflavone] results in decreased expression of PDCD11 protein (PMID 39638853)
- [Aflatoxin B1 co-treated with beta-Naphthoflavone] results in decreased expression of PES1 protein (PMID 39638853)
- [Aflatoxin B1 co-treated with beta-Naphthoflavone] results in decreased expression of PNO1 protein (PMID 39638853)
- [Aflatoxin B1 co-treated with beta-Naphthoflavone] results in increased expression of PRKAR1A protein (PMID 39638853)
- [Aflatoxin B1 co-treated with beta-Naphthoflavone] results in decreased expression of PUM3 protein (PMID 39638853)
- [Aflatoxin B1 co-treated with beta-Naphthoflavone] results in decreased expression of RBM28 protein (PMID 39638853)
- [Aflatoxin B1 co-treated with beta-Naphthoflavone] results in decreased expression of RBM34 protein (PMID 39638853)
- [Aflatoxin B1 co-treated with beta-Naphthoflavone] results in decreased expression of RCL1 protein (PMID 39638853)
- [Aflatoxin B1 co-treated with beta-Naphthoflavone] results in decreased expression of RELN protein (PMID 39638853)
- [Aflatoxin B1 co-treated with beta-Naphthoflavone] results in increased expression of RETSAT protein (PMID 39638853)
- [Aflatoxin B1 co-treated with beta-Naphthoflavone] results in increased expression of RHBDD2 protein (PMID 39638853)
- [Aflatoxin B1 co-treated with beta-Naphthoflavone] results in decreased expression of ROBO1 protein (PMID 39638853)
- [Aflatoxin B1 co-treated with beta-Naphthoflavone] results in decreased expression of RPF1 protein (PMID 39638853)
- [Aflatoxin B1 co-treated with beta-Naphthoflavone] results in decreased expression of RPF2 protein (PMID 39638853)
- [Aflatoxin B1 co-treated with beta-Naphthoflavone] results in decreased expression of RPL10A protein (PMID 39638853)
- [Aflatoxin B1 co-treated with beta-Naphthoflavone] results in decreased expression of RPL7L1 protein (PMID 39638853)
- [Aflatoxin B1 co-treated with beta-Naphthoflavone] results in increased expression of RRM2 protein (PMID 39638853)
- [Aflatoxin B1 co-treated with beta-Naphthoflavone] results in decreased expression of RRP12 protein (PMID 39638853)
- [Aflatoxin B1 co-treated with beta-Naphthoflavone] results in decreased expression of RRS1 protein (PMID 39638853)
- [Aflatoxin B1 co-treated with beta-Naphthoflavone] results in decreased expression of RSL1D1 protein (PMID 39638853)
- [Aflatoxin B1 co-treated with beta-Naphthoflavone] results in decreased expression of SCD protein (PMID 39638853)
- [Aflatoxin B1 co-treated with beta-Naphthoflavone] results in increased expression of SDCBP protein (PMID 39638853)
- [Aflatoxin B1 co-treated with beta-Naphthoflavone] results in decreased expression of SEC24D protein (PMID 39638853)
- [Aflatoxin B1 co-treated with beta-Naphthoflavone] results in decreased expression of SPATS2L protein (PMID 39638853)
- [Aflatoxin B1 co-treated with beta-Naphthoflavone] results in decreased expression of SPTLC3 protein (PMID 39638853)
- [Aflatoxin B1 co-treated with beta-Naphthoflavone] results in increased expression of STAT1 protein (PMID 39638853)
- [Aflatoxin B1 co-treated with beta-Naphthoflavone] results in increased expression of STOM protein (PMID 39638853)
- [Aflatoxin B1 co-treated with beta-Naphthoflavone] results in increased expression of SULT2A1 protein (PMID 39638853)
- [Aflatoxin B1 co-treated with beta-Naphthoflavone] results in increased expression of TAP1 protein (PMID 39638853)
- [Aflatoxin B1 co-treated with beta-Naphthoflavone] results in decreased expression of TGFBR2 protein (PMID 39638853)
- [Aflatoxin B1 co-treated with beta-Naphthoflavone] results in decreased expression of TGFBR3 protein (PMID 39638853)
- [Aflatoxin B1 co-treated with beta-Naphthoflavone] results in increased expression of TOP2A protein (PMID 39638853)
- [Aflatoxin B1 co-treated with beta-Naphthoflavone] results in increased expression of TPX2 protein (PMID 39638853)
- [Aflatoxin B1 co-treated with beta-Naphthoflavone] results in decreased expression of TRIM24 protein (PMID 39638853)
- [Aflatoxin B1 co-treated with beta-Naphthoflavone] results in increased expression of UBXN1 protein (PMID 39638853)
- beta-Naphthoflavone results in increased expression of and results in increased activity of UGT1A1 protein (PMID 12566446)
- beta-Naphthoflavone promotes the reaction [UGT1A6 protein results in increased glucuronidation of 1-naphthol] (PMID 7646562)
- [Aflatoxin B1 co-treated with beta-Naphthoflavone] results in decreased expression of UTP14A protein (PMID 39638853)
- [Aflatoxin B1 co-treated with beta-Naphthoflavone] results in decreased expression of UTP18 protein (PMID 39638853)
- [Aflatoxin B1 co-treated with beta-Naphthoflavone] results in decreased expression of UTP20 protein (PMID 39638853)
- [Aflatoxin B1 co-treated with beta-Naphthoflavone] results in decreased expression of UTP6 protein (PMID 39638853)
- [Aflatoxin B1 co-treated with beta-Naphthoflavone] results in decreased expression of VASN protein (PMID 39638853)
- [Aflatoxin B1 co-treated with beta-Naphthoflavone] results in decreased expression of WDR12 protein (PMID 39638853)
- [Aflatoxin B1 co-treated with beta-Naphthoflavone] results in decreased expression of WDR46 protein (PMID 39638853)
- [Aflatoxin B1 co-treated with beta-Naphthoflavone] results in increased expression of XPC protein (PMID 39638853)
- [Aflatoxin B1 co-treated with beta-Naphthoflavone] results in decreased expression of YAP1 protein (PMID 39638853)

Effects on cell and tissue processes:
- beta-Naphthoflavone inhibits the reaction [carbendazim results in increased apoptotic process], in Hep G2 Cells (PMID 27286660)
- beta-Naphthoflavone results in increased cellular aromatic compound metabolic process, in Caco-2 Cells (PMID 24140465)
- [beta-Naphthoflavone co-treated with Sorafenib] results in decreased cellular metabolic process, in Hep G2 Cells (PMID 35124147)
- beta-Naphthoflavone results in decreased cellular metabolic process, in Hep G2 Cells (PMID 31756459, 35124147)
- beta-Naphthoflavone affects cellular zinc ion homeostasis, in Hep G2 Cells, Intracellular Space (PMID 31588062)
- pyrithione zinc inhibits the reaction [beta-Naphthoflavone affects cellular zinc ion homeostasis], in Hep G2 Cells, Intracellular Space (PMID 31588062)
- beta-Naphthoflavone results in increased glutathione derivative biosynthetic process, in Hep G2 Cells (PMID 9429083)
- beta-Naphthoflavone inhibits the reaction [1-Methyl-4-phenylpyridinium results in increased negative regulation of cell population proliferation], in Neural Stem Cells, Cell Line, Tumor (PMID 30373287)
- [beta-Naphthoflavone results in increased activity of AHR protein] which affects negative regulation of cholesterol biosynthetic process, in Hepatocytes, Cells, Cultured (PMID 22234961)
- beta-Naphthoflavone inhibits the reaction [carbendazim results in increased negative regulation of mitotic cell cycle], in Hep G2 Cells (PMID 27286660)
- [beta-Naphthoflavone binds to and results in increased activity of AHR protein] which results in increased nuclear aryl hydrocarbon receptor complex, in Sebaceous Glands, Cell Line (PMID 31225620)
- beta-Naphthoflavone results in decreased positive regulation of cell migration, in Trophoblasts, Cell Line, Transformed (PMID 26593447)
- beta-Naphthoflavone results in decreased positive regulation of cell population proliferation, in Trophoblasts, Cell Line, Transformed (PMID 26593447)
- [CYP1A2 gene mutant form results in increased susceptibility to beta-Naphthoflavone] which results in increased positive regulation of multicellular organism growth (PMID 29180065)
- beta-Naphthoflavone results in increased positive regulation of protein localization to nucleus, in MCF-7 Cells (PMID 29788535)
- [beta-Naphthoflavone results in increased positive regulation of protein localization to nucleus] which affects the localization of AHR protein, in MCF-7 Cells (PMID 29788535)
- [beta-Naphthoflavone results in increased positive regulation of protein localization to nucleus] which affects the localization of NFE2L2 protein, in MCF-7 Cells (PMID 29788535)
- beta-Naphthoflavone affects protein import into nucleus, in HeLa Cells (PMID 39480548)
- [beta-Naphthoflavone affects protein import into nucleus] which results in increased import of AHR protein, in HeLa Cells (PMID 39480548)
- beta-Naphthoflavone affects regulation of cellular metabolic process, in Hep G2 Cells (PMID 28965233)
- beta-Naphthoflavone results in increased xenobiotic metabolic process, in Hep G2 Cells (PMID 9429083)
